Kinetic measurements of one enzymatic reaction
Mus musculus: 3(or 17)alpha-hydroxysteroid dehydrogenase (EC 1.1.1.209), Akr1c21 (Q91WR5). Source: Characterization of two isoforms of mouse 3(17)alpha-hydroxysteroid dehydrogenases of the aldo-keto reductase family (PMID 15577209).
  forward direction; tissue kidney; rate law Michaelis-Menten; recombinant; pH 7, 25 °C; concentration(NADPH) 0.0001 M, kcat 0.7 s^-1, Km((1R)-(-)-Camphorquinone) 7e-07 M, kcat/Km((1R)-(-)-Camphorquinone) 1e+06 M^-1 s^-1
  forward direction; tissue kidney; rate law Michaelis-Menten; recombinant; pH 7, 25 °C; Km((1R)-(-)-Camphorquinone) 1.1e-06 M, kcat/Km((1R)-(-)-Camphorquinone) 1e+06 M^-1 s^-1, concentration(NADPH) 0.0001 M, kcat 1.1 s^-1
Rattus norvegicus: estradiol 17beta-dehydrogenase (EC 1.1.1.62), Akr1c1 (Q3MHS3). Source: Molecular cloning of a novel type of rat cytoplasmic 17beta-hydroxysteroid dehydrogenase distinct from the type 5 isozyme (PMID 16788056).
  forward direction; tissue liver; rate law Michaelis-Menten; recombinant; pH 7.4, 25 °C; concentration(NADPH) 0.0001 M, kcat/Km((1R)-(-)-Camphorquinone) 1.15e+05 M^-1 s^-1, kcat 0.1833 s^-1, Km((1R)-(-)-Camphorquinone) 1.6e-06 to 1.9e-06 M
  forward direction; tissue liver; rate law Michaelis-Menten; recombinant; pH 7.4, 25 °C; kcat/Km(NADPH) 4.333e+05 M^-1 s^-1, Km(NADPH) 5e-07 M, kcat 0.2167 s^-1, concentration((1R)-(-)-Camphorquinone) 2e-05 M

Reaction: 2 H+ + 2 NADPH + (1R)-(-)-Camphorquinone <-> 2 NADP+ + 1,7,7-trimethylbicyclo[2.2.1]heptane-2,3-diol (SABIO-RK)
MetaNetX Reaction: MNXR130981